Regulon: GntR regulon
Species: Pasteurella multocida subsp. multocida str. Pm70
Database: RegPrecise 3
Biological process: Gluconate utilization
Effector: Gluconate
Regulator family: LacI
Regulator locus tag: PM0791
Regulog: GntR - Pasteurellales
Regulator type: Transcription factor
Regulation mode: repressor
Size: 2 genes in 2 operons
Method: comparative genomics reconstruction; positions are relative to the first gene's start codon

Regulated operons:
Operon gntU
  Sites: AAACGTTACTGGTAACATCA at -202 (score 5.6); TTATGTTACTGGTAACAATA at -40 (score 6.2)
  gntU (PM0793): Low-affinity gluconate transporter
Operon gntK
  Sites: TATTGTTACCAGTAACATAA at -232 (score 6.2); TGATGTTACCAGTAACGTTT at -70 (score 5.6)
  gntK (PM0792): Thermoresistant gluconokinase (EC 2.7.1.12)
